The Lasalocid A or X-537A Ionophore (Lasalocid) Family (TC 2.B.14)
============================================================

Transporter Classification Database family. Class 2: Electrochemical Potential-driven Transporters; subclass 2.B: Nonribosomally synthesized porters.

Lasalocid A or X-537A is a carboxylic polyether antibacterial (particularly Gram-positive bacteria) and antifungal agent which is produced by strains of Streptomyces lasaliensis. It is a feed additive called bovatec. Lasalocid A is able to form neutral complexes with monovalent and divalent cations and transport them through lipid bilayer membranes. For divalent cations, the selectivity has been reported to be Ba2+ > Ca2+ > Sr2+, and transport possibly occurs in exchange for K+ in intact animal cells. It also transports Mg2+ and Na+, and is thus much less specific that A23187 (calcimycin; TC# 2.B.11) which is primarily specific for divalent cations. It can also transport fairly large organic cations such as dopamine (Ito et al. 1978; Eanes and Costa 1983). Formation of a cation inclusion complex stabilizes the cyclic conformer, even in relatively polar solvents. These observations suggest a scenario for carboxylic ionophore-mediated transmembrane monovalent cation transport. The cation encounters an acyclic ionophore at the membrane interface where it ion pairs to the terminal carboxylate moiety, initiating formation of a lipophilic, cyclic cation inclusion complex. The complex, no longer constrained to the polar interface, diffuses across the membrane interior to the opposite face. There it reequilibrates with the polar environment, the ionophore reassuming the low energy, acyclic conformation and concomitantly releasing the enclosed cation. The free, acyclic ionophore is then confined to the opposite polar interface where it awaits the capture of a new cation to complete its catalytic transport cycle (Painter et al. 1982).